Relations of Homo sapiens RNU7-47P in Comparative Toxicogenomics Database, through Pathway Commons

RNU7-47P is affected by sodium arsenite [PMID 25879800].